Ugt1a1, Ugt2b1 mouse PMID:32093886
Organism: Mus musculus
Type: Gene Ontology causal activity model

Activities in causal order:
1. glucuronosyltransferase activity, enabled by Ugt1a1 [PMID 32093886]
   input: morphine [PMID 32093886]
   oligomer with Ugt2b1

2. glucuronosyltransferase activity, enabled by Ugt2b1 [PMID 32093886]
   input: morphine [PMID 32093886]
   oligomer with Ugt1a1

3. glucuronosyltransferase activity, enabled by Ugt1a1 [PMID 32093886]
   is causally upstream of or within step 4 (protein heterooligomerization) [PMID 32093886]

4. protein heterooligomerization
   input: Ugt2b1 [PMID 32093886]
   17b-estradiol and morphine glucuronidation

5. glucuronosyltransferase activity, enabled by Ugt2b1 [PMID 32093886]
   is causally upstream of or within step 6 (protein heterooligomerization) [PMID 32093886]

6. protein heterooligomerization
   input: Ugt1a1 [PMID 32093886]
   17b-estradiol and morphine glucuronidation

7. activity of Ugt1a1 [PMID 32093886]
   is causally upstream of or within protein homooligomerization [PMID 32093886]

8. activity of Ugt2b1 [PMID 32093886]
   is causally upstream of or within protein homooligomerization [PMID 32093886]

9. glucuronosyltransferase activity, enabled by Ugt1a1 [PMID 32093886]
   input: Ugt2b1 [PMID 32093886]

10. glucuronosyltransferase activity, enabled by Ugt2b1 [PMID 32093886]
   input: Ugt1a1 [PMID 32093886]

11. glucuronosyltransferase activity, enabled by Ugt1a1 [PMID 32093886]
   input: estradiol [PMID 32093886]
   17b-estradiol

12. glucuronosyltransferase activity, enabled by Ugt2b1 [PMID 32093886]
   input: estradiol [PMID 32093886]
   17b-estradiol

Gene products: Ugt1a1, Ugt2b1